A human disease entry

Genes:
(CAMRQ1) VLDLR (very low density lipoprotein receptor)
(CAMRQ2) WDR81 (WD repeat domain 81)
(CAMRQ3) CA8 (carbonic anhydrase 8)
(CAMRQ4) ATP8A2 (ATPase phospholipid transporting 8A2)

Pathways:
Efferocytosis (hsa04148)

Networks:
Efferocytosis (nt06535)

The disease described above: Cerebellar ataxia, mental retardation (MR), and dysequilibrium syndrome (CAMRQ)
KEGG disease H01204
Category: Nervous system disease

Cerebellar ataxia, mental retardation (MR), and dysequilibrium syndrome (CAMRQ) is autosomal recessive, genetically heterogeneous conditions characterized by early onset of cerebellar ataxia and MR. Patients with CAMRQs have a severe disturbance of posture and balance, strabismus, muscular hypotonia during childhood and they have a delayed ability to walk independently. The disease is also characterized by perceptual difficulties and in most cases mild mental retardation. Four subtypes have been mapped so far.

Classification:
Human diseases in ICD-11 classification > 08 Diseases of the nervous system > Movement disorders > 8A03  Ataxic disorders
Pathway-based classification of diseases > Cellular processes > nt06535  Efferocytosis

Cross-references:
ICD-11: 8A03.1Y
MeSH: C535731 C567656 C567690
OMIM: 224050 610185 613227 615268

References:
Kaya N et al. Phenotypical spectrum of cerebellar ataxia associated with a novel mutation in the CA8 gene, encoding carbonic anhydrase (CA) VIII. Am J Med Genet B Neuropsychiatr Genet 156B:826-34 (2011) doi:10.1002/ajmg.b.31227
Melberg A et al. Re-evaluation of the dysequilibrium syndrome. Acta Neurol Scand 123:28-33 (2011) doi:10.1111/j.1600-0404.2010.01335.x
Boycott KM et al. Mutations in VLDLR as a cause for autosomal recessive cerebellar ataxia with mental retardation (dysequilibrium syndrome). J Child Neurol 24:1310-5 (2009) doi:10.1177/0883073809332696
Gulsuner S et al. Homozygosity mapping and targeted genomic sequencing reveal the gene responsible for cerebellar hypoplasia and quadrupedal locomotion in a consanguineous kindred. Genome Res 21:1995-2003 (2011) doi:10.1101/gr.126110.111
Onat OE et al. Missense mutation in the ATPase, aminophospholipid transporter protein ATP8A2 is associated with cerebellar atrophy and quadrupedal locomotion. Eur J Hum Genet 21:281-5 (2013) doi:10.1038/ejhg.2012.170
